Automatic matches of the figure's words to Homo sapiens gene names (unchecked): TJP1, CLDN1, CXCL8, TNF, IL6, NDN, ADAM10, GNAO1, GNAI1, GNAI2, GNAI3, GNAT1, GNAT2, GNAT3, GNAZ, CLDN7, MAPK1, MAPK3, MAPK11, MAPK12, MAPK13, MAPK14, MAPK8, MAPK9, MAPK10, MMP1, MMP2, MMP3, MMP7, MMP8, MMP9, MMP10, MMP11, MMP12, MMP13, MMP14, MMP15, MMP16, MMP17, MMP19, MMP20, MMP21, MMP23B, MMP24, MMP25, MMP26, MMP27, MMP28, MELTF-AS1, PSMB6, YY1, DLL1, NOTCH1, NOTCH2, NOTCH3, NOTCH4

Caption: TGEV-induced disruption of intestinal barrier and modulation of Notch signaling. TGEV infection activates NF-κB and MAPK pathways, promoting inflammatory cytokine release (TNF-α, IL-6, IL-8) and downregulating tight junction proteins (ZO-1, Occludin, Claudin-1), leading to barrier dysfunction. Excess ROS impairs mitochondrial function, reduces TEER, and inhibits Dll4 and Hes5 expression in the Notch pathway, causing aberrant differentiation of GI stem cells into goblet cells, which may facilitate viral replication and spread
Paper: Mechanism by which porcine transmissible gastroenteritis virus disrupts host innate immunity. Zian Wang, et al. Front Immunol. 2025;16(NA). PMC12507764, F4
Pathway figure: TGEV-induced disruption of intestinal barrier and modulation of Notch signaling
